Possible Homo sapiens genes, matched automatically to the figure's text: CXCR4, SRC, CXCL12, TLR4, NFKB1

Caption: Schematic of the mechanism by which α-synuclein induces the accumulation of microglia through CXCL12/CXCR4. Released α-syn establishes a gradient in the space between the neurons and the microglia. α-Syn aggregates may bind to the TLR4 on microglia, eliciting an overexcretion of CXCL12 through TLR4/IκB-α/NF-κB signaling. CXCL12 participates in α-synuclein-induced microglial migration through binding to CXCR4 through the CXCL12/CXCR4/FAK/Src/Rac1 pathway. As a result, the microglia continue to migrate along the concentration gradient of α-syn and CXCL12 toward the sources of α-syn
Paper: CXCL12 is involved in α-synuclein-triggered neuroinflammation of Parkinson’s disease. Yuanyuan Li, et al. J Neuroinflammation. 2019;16:263. PMC6909602, F6
Pathway figure: Schematic of the mechanism by which Alpha-synuclein induces the accumulation of microglia through CXCL12/CXCR4
